ARHGAP44 (Rho GTPase activating protein 44)
Signalling relations curated in SPIKE. Organism: Homo sapiens.

- Interacts with: JPT1 (Y2H) [PMID 16169070]